Organism: Homo sapiens
Source: CollecTRI2
Regulator class: DNA-binding transcription factor
Content: signed links from curated resources and from text mining of abstracts (ExTRI2); counts in brackets are statements of an increase or a decrease

Activated targets (87):
- AKT1 (AKT serine/threonine kinase 1): ExTRI2 (5 up, 1 down); PMID 27602961, 17342093, 22503056, 17114012, 29152644
- BUB1 (BUB1 mitotic checkpoint serine/threonine kinase): ExTRI2 (2 up, 0 down); PMID 26009897, 26889953
- BUB1B (BUB1 mitotic checkpoint serine/threonine kinase B): ExTRI2 (2 up, 0 down); PMID 26009897, 26889953
- CCDC43 (coiled-coil domain containing 43): ExTRI2 (3 up, 0 down); PMID 34167089
- CCL2 (C-C motif chemokine ligand 2): ExTRI2 (2 up, 0 down); PMID 35785026
- CCNB1 (cyclin B1): ExTRI2; PMID 35282770
- CCNB2 (cyclin B2): TFactS; PMID 19223528
- CCND1 (cyclin D1): ExTRI2 (7 up, 0 down); PMID 36978140, 36506071, 29512693, 29789601, 29152644, 17510394, 29634420
- CD44 (CD44 molecule (IN blood group)): ExTRI2, TRRUST, GEREDB, NTNU Curated (6 up, 0 down); PMID 15901130, 10657993
- CDC25A (cell division cycle 25A): ExTRI2, TRRUST, GEREDB, DoRothEA_A (4 up, 0 down); PMID 22249617, 19633359
- CNP (2',3'-cyclic nucleotide 3' phosphodiesterase): ExTRI2 (2 up, 0 down); PMID 35216347
- CP (ceruloplasmin): ExTRI2; PMID 35137191
- CRYAB (crystallin alpha B): ExTRI2, TRRUST, GEREDB (3 up, 0 down); PMID 17723105
- CSF2 (colony stimulating factor 2): ExTRI2, CytReg (2 up, 0 down); PMID 8934574
- CXCL1 (C-X-C motif chemokine ligand 1): ExTRI2, TRRUST, CytReg (3 up, 0 down); PMID 11112786, 7479086, 9365113
- CXCL12 (C-X-C motif chemokine ligand 12): ExTRI2, CytReg (2 up, 0 down); PMID 25453873
- E2F1 (E2F transcription factor 1): ExTRI2; PMID 22199144
- ERBIN (erbb2 interacting protein): ExTRI2; PMID 8816451
- EZH2 (enhancer of zeste 2 polycomb repressive complex 2 subunit): ExTRI2 (5 up, 0 down); PMID 34094676, 35282770
- FGF19 (fibroblast growth factor 19): ExTRI2 (3 up, 0 down); PMID 36919699
- FGL1 (fibrinogen like 1): TFactS; PMID 19304666
- FOXE1 (forkhead box E1): ExTRI2; PMID 31582725
- FOXO1 (forkhead box O1): ExTRI2 (6 up, 0 down); PMID 29052178, 34513822, 30034366, 29867121
- G6PD (glucose-6-phosphate dehydrogenase): ExTRI2 (5 up, 0 down); PMID 31814893, 32910941
- GATA2 (GATA binding protein 2): ExTRI2 (2 up, 0 down); PMID 35286385
- GSK3B (glycogen synthase kinase 3 beta): ExTRI2; PMID 29152644
- HLA-DRA (major histocompatibility complex, class II, DR alpha): ExTRI2, GEREDB (8 up, 0 down); PMID 7629508, 9823775
- HPRT1 (hypoxanthine phosphoribosyltransferase 1): ExTRI2; PMID 17540622
- IFNB1 (interferon beta 1): ExTRI2, CytReg (8 up, 2 down); PMID 8934574, 7972056, 8374955, 8548798, 9809067, 8986808, 18823997, 15510218 and 4 more
- IFNG (interferon gamma): ExTRI2, GEREDB (3 up, 0 down); PMID 7629508, 15710911
- IGF1R (insulin like growth factor 1 receptor): ExTRI2 (5 up, 1 down); PMID 20335021, 24863809
- IGFBP1 (insulin like growth factor binding protein 1): ExTRI2 (2 up, 0 down); PMID 36506071, 29867121, 30034366, 25711412
- IGFBP3 (insulin like growth factor binding protein 3): ExTRI2 (2 up, 0 down); PMID 23036517, 22745191
- IL10 (interleukin 10): CytReg; PMID 16256199
- IL15 (interleukin 15): ExTRI2, GEREDB (2 up, 0 down); PMID 15735694
- IL2 (interleukin 2): ExTRI2, CytReg (2 up, 1 down); PMID 8934574, 10706706, 15735694
- IL6 (interleukin 6): ExTRI2 (2 up, 0 down); PMID 27025651
- ILK (integrin linked kinase): ExTRI2; PMID 29152644
- INS (insulin): ExTRI2 (4 up, 0 down); PMID 25628604, 30034366
- INSR (insulin receptor): ExTRI2, TRRUST, GEREDB (19 up, 2 down); PMID 16707431, 17434141, 20975707, 21364139, 24148075, 12665574, 11156965, 24367622 and 11 more
- KDM6B (lysine demethylase 6B): ExTRI2 (2 up, 0 down); PMID 36470235
- KITLG (KIT ligand): ExTRI2, SIGNOR (3 up, 0 down); PMID 15378028, 14737112
- KL (klotho): ExTRI2, TRRUST (3 up, 0 down); PMID 15378028
- LEP (leptin): ExTRI2 (2 up, 0 down); PMID 11259597, 19633359
- LIN28A (lin-28 RNA binding posttranscriptional regulator A): ExTRI2; PMID 23166588
- LRP5 (LDL receptor related protein 5): ExTRI2; PMID 34028135
- LY6E (lymphocyte antigen 6 family member E): ExTRI2, NTNU Curated (3 up, 0 down); PMID 10395674, 9746780
- MAD2L1 (mitotic arrest deficient 2 like 1): ExTRI2 (2 up, 0 down); PMID 26009897, 26889953
- MAPK1 (mitogen-activated protein kinase 1): ExTRI2; PMID 7896878
- MBP (myelin basic protein): ExTRI2 (2 up, 0 down); PMID 35216347
- MECP2 (methyl-CpG binding protein 2): ExTRI2; PMID 20701767
- MIR222 (microRNA 222): ExTRI2 (4 up, 1 down); PMID 21656127, 32123163, 31394192, 23384558
- MIR29A (microRNA 29a): ExTRI2; PMID 19169275
- MIR331 (microRNA 331): ExTRI2; PMID 19169275
- MMP2 (matrix metallopeptidase 2): ExTRI2 (4 up, 0 down); PMID 19903768, 31340839, 27001612, 29152644
- MMP9 (matrix metallopeptidase 9): ExTRI2 (5 up, 3 down); PMID 22207709, 28447190, 29152644, 17178855
- MYC (MYC proto-oncogene, bHLH transcription factor): ExTRI2 (4 up, 0 down); PMID 34729671, 31229266, 28447190, 23166588, 29152644, 33648560
- MYCN (MYCN proto-oncogene, bHLH transcription factor): ExTRI2 (2 up, 0 down); PMID 15631895, 29328367
- MYRF (myelin regulatory factor): ExTRI2 (2 up, 0 down); PMID 35216347
- NAMPT (nicotinamide phosphoribosyltransferase): ExTRI2 (3 up, 0 down); PMID 27445976
- NOS2 (nitric oxide synthase 2): ExTRI2, NTNU Curated (8 up, 1 down); PMID 14630716, 11056164, 18279675, 18937643, 11891405, 11782559, 9880529
- PAX8 (paired box 8): ExTRI2; PMID 31582725
- PLP1 (proteolipid protein 1): ExTRI2 (2 up, 0 down); PMID 35216347
- POSTN (periostin): ExTRI2; PMID 34513822
- POU1F1 (POU class 1 homeobox 1): ExTRI2, TRRUST (2 up, 0 down); PMID 22199144
- PTGS2 (prostaglandin-endoperoxide synthase 2): ExTRI2, TRRUST (11 up, 0 down); PMID 22898640, 17483309, 18645019, 32398950, 9710122
- RAD51 (RAD51 recombinase): ExTRI2 (2 up, 0 down); PMID 34716319
- RBP4 (retinol binding protein 4): ExTRI2, GOA (6 up, 0 down); PMID 19460132, 19389484, 29558965, 30034366
- RHO (rhodopsin): ExTRI2, GEREDB (4 up, 0 down); PMID 11007889, 15755872
- SELE (selectin E): ExTRI2, NTNU Curated (5 up, 1 down); PMID 9016563, 10090829, 7520524, 7523851
- SELP (selectin P): ExTRI2; PMID 20498830
- SLC26A3 (solute carrier family 26 member 3): ExTRI2; PMID 9823775
- SLC2A3 (solute carrier family 2 member 3): ExTRI2, TRRUST, SIGNOR (12 up, 0 down); PMID 22706202, 32989212, 22874559
- SNAI1 (snail family transcriptional repressor 1): ExTRI2; PMID 32329839
- SNAI2 (snail family transcriptional repressor 2): ExTRI2; PMID 32329839, 27045138
- SOX2 (SRY-box transcription factor 2): ExTRI2 (2 up, 0 down); PMID 26898758, 34694646, 23166588
- SOX9 (SRY-box transcription factor 9): ExTRI2 (2 up, 0 down); PMID 28452345, 29618461
- SREBF1 (sterol regulatory element binding transcription factor 1): ExTRI2; PMID 36087034
- STAT3 (signal transducer and activator of transcription 3): ExTRI2, NTNU Curated (7 up, 1 down); PMID 19074878, 31340839, 37423548, 32398950, 33332531
- STMN1 (stathmin 1): ExTRI2 (2 up, 0 down); PMID 35504904
- SUZ12 (SUZ12 polycomb repressive complex 2 subunit): ExTRI2 (3 up, 0 down); PMID 34167089
- TGFB1 (transforming growth factor beta 1): ExTRI2; PMID 31814893
- TRIP13 (thyroid hormone receptor interactor 13): ExTRI2 (2 up, 0 down); PMID 33648560
- TTK (TTK protein kinase): ExTRI2 (2 up, 0 down); PMID 26009897, 26889953
- TWIST1 (twist family bHLH transcription factor 1): ExTRI2, TRRUST, NTNU Curated (3 up, 0 down); PMID 22276142
- VEGFA (vascular endothelial growth factor A): ExTRI2 (6 up, 0 down); PMID 27445976, 31311575, 27991577
- ZEB1 (zinc finger E-box binding homeobox 1): ExTRI2; PMID 36470235, 29980789

Repressed targets (50):
- BAX (BCL2 associated X, apoptosis regulator): ExTRI2 (0 up, 2 down); PMID 20530667, 16341121, 30216500
- BCL2 (BCL2 apoptosis regulator): ExTRI2 (0 up, 2 down); PMID 20530667
- BRCA1 (BRCA1 DNA repair associated): ExTRI2, TRRUST (0 up, 5 down); PMID 12640109, 16007157
- CBX7 (chromobox 7): ExTRI2; PMID 21779448
- CCNE1 (cyclin E1): ExTRI2, GEREDB; PMID 17877762, 29789601
- CD274 (CD274 molecule): ExTRI2; PMID 37146833
- CD4 (CD4 molecule): ExTRI2 (0 up, 2 down); PMID 22106824
- CDH1 (cadherin 1): ExTRI2, TRRUST (1 up, 3 down); PMID 22276142, 32329839, 30111817
- CDKN1A (cyclin dependent kinase inhibitor 1A): ExTRI2; PMID 20530667, 16341121
- CRMP1 (collapsin response mediator protein 1): ExTRI2 (0 up, 2 down); PMID 26009886
- ESR1 (estrogen receptor 1): ExTRI2 (0 up, 2 down); PMID 29938207, 29678492
- FBXW7 (F-box and WD repeat domain containing 7): ExTRI2; PMID 33648560
- FMNL2 (formin like 2): ExTRI2; PMID 23201162
- GRB14 (growth factor receptor bound protein 14): ExTRI2; PMID 28753127
- HAND1 (heart and neural crest derivatives expressed 1): ExTRI2 (0 up, 3 down); PMID 19060921
- HBA2 (hemoglobin subunit alpha 2): ExTRI2; PMID 28694195
- HBB (hemoglobin subunit beta): ExTRI2 (1 up, 3 down); PMID 10871404, 9883803, 17540622
- HBD (hemoglobin subunit delta): ExTRI2 (0 up, 2 down); PMID 9883803, 28694195
- HBG1 (hemoglobin subunit gamma 1): ExTRI2 (0 up, 2 down); PMID 37423548
- HIPK2 (homeodomain interacting protein kinase 2): ExTRI2; PMID 17290307
- HMGCR (3-hydroxy-3-methylglutaryl-CoA reductase): ExTRI2; PMID 23306196, 18853273
- IGF1 (insulin like growth factor 1): ExTRI2; PMID 20701767, 22745191
- IGF2 (insulin like growth factor 2): ExTRI2; PMID 20701767
- IGFBP2 (insulin like growth factor binding protein 2): ExTRI2; PMID 28753127
- IL2RA (interleukin 2 receptor subunit alpha): ExTRI2; PMID 10848593, 8896456, 21533205
- IL4 (interleukin 4): ExTRI2, GEREDB (1 up, 4 down); PMID 8284217, 8986808
- MDM2 (MDM2 proto-oncogene): ExTRI2; PMID 20530667, 16341121
- MIR10B (microRNA 10b): ExTRI2 (1 up, 1 down); PMID 23384558
- MIR196A2 (microRNA 196a-2): ExTRI2 (1 up, 1 down); PMID 19169275
- MIR221 (microRNA 221): ExTRI2; PMID 32477928, 23384558
- MIR34A (microRNA 34a): ExTRI2; PMID 23384558
- MIR603 (microRNA 603): ExTRI2 (1 up, 1 down); PMID 23384558
- MITF (melanocyte inducing transcription factor): ExTRI2; PMID 28481878
- MSI1 (musashi RNA binding protein 1): ExTRI2; PMID 31116627
- MSX1 (msh homeobox 1): ExTRI2; PMID 20701767
- MYOD1 (myogenic differentiation 1): ExTRI2; PMID 20701767
- MYOG (myogenin): ExTRI2; PMID 20701767
- NUMB (NUMB endocytic adaptor protein): ExTRI2 (0 up, 4 down); PMID 31116627
- PECAM1 (platelet and endothelial cell adhesion molecule 1): ExTRI2; PMID 27045138
- PPP2R2A (protein phosphatase 2 regulatory subunit Balpha): ExTRI2 (1 up, 2 down); PMID 21656127, 27602961
- PSEN2 (presenilin 2): ExTRI2, GEREDB (1 up, 3 down); PMID 12718095, 12761578, 29678492, 15009634, 17903177, 20194618, 20347905
- RAG2 (recombination activating 2): ExTRI2, TRRUST, GEREDB (1 up, 2 down); PMID 15713121
- SLC2A4 (solute carrier family 2 member 4): ExTRI2; PMID 22745191
- STAT1 (signal transducer and activator of transcription 1): ExTRI2; PMID 29912393
- STAT4 (signal transducer and activator of transcription 4): ExTRI2; PMID 29912393
- TP53 (tumor protein p53): ExTRI2, TRRUST (0 up, 4 down); PMID 20335021, 24833610, 16540646, 17290307, 16341121
- TRAJ60 (T cell receptor alpha joining 60 (pseudogene)): ExTRI2; PMID 9119227
- ULK1 (unc-51 like autophagy activating kinase 1): ExTRI2 (0 up, 3 down); PMID 28777374, 36805591
- VIM (vimentin): ExTRI2 (0 up, 2 down); PMID 29980789, 33614228
- XPA (XPA, DNA damage recognition and repair factor): TRRUST; PMID 17616660

Targets with no sign in the literature, given a positive sign by the database's default rules (37):
- ABCG2 (ATP binding cassette subfamily G member 2 (JR blood group)): ExTRI2; PMID 27561949
- ANGPT1 (angiopoietin 1): ExTRI2; PMID 24680881
- CCNE2 (cyclin E2): ExTRI2; PMID 26265440
- CDC6 (cell division cycle 6): ExTRI2, GEREDB; PMID 19633359
- CDK1 (cyclin dependent kinase 1): ExTRI2; PMID 9552376
- CDKN1B (cyclin dependent kinase inhibitor 1B): ExTRI2; PMID 32123163
- CFTR (CF transmembrane conductance regulator): ExTRI2; PMID 27434588
- DCTN6 (dynactin subunit 6): ExTRI2; PMID 35014092
- ERBB2 (erb-b2 receptor tyrosine kinase 2): ExTRI2; PMID 28467612
- ETS1 (ETS proto-oncogene 1, transcription factor): ExTRI2; PMID 12907668
- FOSL1 (FOS like 1, AP-1 transcription factor subunit): ExTRI2; PMID 37415737
- GATA1 (GATA binding protein 1): ExTRI2, GEREDB, NTNU Curated; PMID 12824305
- ID1 (inhibitor of DNA binding 1): ExTRI2; PMID 19633359
- ID3 (inhibitor of DNA binding 3): ExTRI2; PMID 35238991, 28255268
- IL1B (interleukin 1 beta): TRRUST; PMID 15901130
- ISYNA1 (inositol-3-phosphate synthase 1): ExTRI2; PMID 28467612
- KRAS (KRas proto-oncogene, GTPase): ExTRI2; PMID 29410288
- LPP (LIM domain containing preferred translocation partner in lipoma): ExTRI2; PMID 19963137
- MIR26A1 (microRNA 26a-1): ExTRI2; PMID 32344629
- MMP11 (matrix metallopeptidase 11): ExTRI2; PMID 36506071
- MYH9 (myosin heavy chain 9): ExTRI2; PMID 34887392
- NRGN (neurogranin): ExTRI2; PMID 9208593
- OLR1 (oxidized low density lipoprotein receptor 1): ExTRI2; PMID 25904137
- PLAU (plasminogen activator, urokinase): ExTRI2; PMID 28924209
- PLAUR (plasminogen activator, urokinase receptor): ExTRI2; PMID 28924209
- PLG (plasminogen): ExTRI2; PMID 28924209
- RN7SK (RNA component of 7SK nuclear ribonucleoprotein): ExTRI2; PMID 21282977
- SERPINE1 (serpin family E member 1): ExTRI2; PMID 28924209
- SP1 (Sp1 transcription factor): TRRUST; PMID 20335021
- SPI1 (Spi-1 proto-oncogene): ExTRI2; PMID 11906180
- TAGLN (transgelin): ExTRI2; PMID 27045138
- TBL1XR1 (TBL1X/Y related 1): ExTRI2; PMID 26708416
- TPRG1 (tumor protein p63 regulated 1): ExTRI2; PMID 19963137
- TRIM65 (tripartite motif containing 65): ExTRI2; PMID 28754688
- TYR (tyrosinase): ExTRI2; PMID 7885999
- USE1 (unconventional SNARE in the ER 1): ExTRI2; PMID 11389716
- YAP1 (Yes1 associated transcriptional regulator): ExTRI2; PMID 26265440

Regulator: HMGA1 (high mobility group AT-hook 1)
